MNXR168672: reaction in the MetaNetX namespace

Reaction: N-hexadecanoylethanolamine + H(+) + sn-glycerol 3-phosphate = N-hexadecanoyl-sn-glycero-3-phosphoethanolamine + H2O
Mass and charge balanced.
Compounds:
- N-hexadecanoylethanolamine (MNXM107548; chebi:71464), C18H37NO2, charge 0, SMILES CCCCCCCCCCCCCCCC(=O)NCCO
- H(+) (MNXM1; mnx:PROTON), H, charge 1, SMILES [H+]
- sn-glycerol 3-phosphate (MNXM66; chebi:57597), C3H7O6P, charge -2, SMILES O=P([O-])([O-])OC[C@H](O)CO
- N-hexadecanoyl-sn-glycero-3-phosphoethanolamine (MNXM146186; chebi:85226), C21H43NO7P, charge -1, SMILES CCCCCCCCCCCCCCCC(=O)NCCOP(=O)([O-])OC[C@H](O)CO
- H2O (WATER; mnx:WATER), H2O, charge 0, SMILES [H]O[H]

The same reaction in each source database:
- Rhea 45436: N-hexadecanoyl-sn-glycero-3-phosphoethanolamine + H2O = N-hexadecanoylethanolamine + sn-glycerol 3-phosphate + H(+)
